RNF32 (ring finger protein 32)
Signalling relations curated in SPIKE. Organism: Homo sapiens.

- Interacts with: FIBP (IP) [PMID 16169070]